Glycerolipid metabolism in Chlamydomonas reinhardtii (part 4 of 4)
Subsystem of iRC1080, a genome-scale metabolic model of Chlamydomonas reinhardtii. It holds 348 reactions and 49 genes.

280. Omega-3 desaturase (18:2(9Z,12Z)/16:4(4Z,7Z,10Z,13Z)) (MGDGW3DS1829Z12Z1644Z7Z10Z13Z)
   Oxidized ferredoxin + Monogalactosyldiacylglycerol (1-(9Z,12Z)-octadecadienoyl,2-(4Z,7Z,10Z)-hexadecatrienoyl, 18:2(9Z,12Z)/16:3(4Z,7Z,10Z)) + 4 NADPH + O2 → Reduced ferredoxin + 2 H2O + Monogalactosyldiacylglycerol (1-(9Z,12Z)-octadecadienoyl,2-(4Z,7Z,10Z,13Z)-hexadecatetraenoyl, 18:2(9Z,12Z)/16:4(4Z,7Z,10Z,13Z)) + 4 NADP+  (chloroplast)
   Genes: (CRv4_Au5_s1_g1737_t1 and CRv4_Au5_s16_g6229_t1) or (CRv4_Au5_s1_g1737_t1 and CRv4_Au5_s17_g7064_t1) or (CRv4_Au5_s1_g1737_t1 and CRv4_Au5_s3_g10824_t1) or (CRv4_Au5_s1_g1737_t1 and CRv4_Au5_s6_g13523_t1) or (CRv4_Au5_s1_g1737_t1 and CRv4_Au5_s7_g14133_t1)

281. Omega-3 desaturase (18:3(9Z,12Z,15Z)/16:3(4Z,7Z,10Z)) (MGDG) (MGDGW3DS1839Z12Z15Z1634Z7Z10Z)
   Oxidized ferredoxin + Monogalactosyldiacylglycerol (1-(9Z,12Z)-octadecadienoyl,2-(4Z,7Z,10Z)-hexadecatrienoyl, 18:2(9Z,12Z)/16:3(4Z,7Z,10Z)) + 4 NADPH + O2 → Reduced ferredoxin + 2 H2O + Monogalactosyldiacylglycerol (1-(9Z,12Z,15Z)-octadecatrienoyl,2-(4Z,7Z,10Z)-hexadecatrienoyl, 18:3(9Z,12Z,15Z)/16:3(4Z,7Z,10Z)) + 4 NADP+  (chloroplast)
   Genes: (CRv4_Au5_s1_g1737_t1 and CRv4_Au5_s16_g6229_t1) or (CRv4_Au5_s1_g1737_t1 and CRv4_Au5_s17_g7064_t1) or (CRv4_Au5_s1_g1737_t1 and CRv4_Au5_s3_g10824_t1) or (CRv4_Au5_s1_g1737_t1 and CRv4_Au5_s6_g13523_t1) or (CRv4_Au5_s1_g1737_t1 and CRv4_Au5_s7_g14133_t1)

282. Omega-6 desaturase (18:2(9Z,12Z)/16:1(7Z)) (MGDG) (MGDGW6DS1829Z12Z1617Z)
   Oxidized ferredoxin + Monogalactosyldiacylglycerol (1-(9Z)-octadecenoyl,2-(7Z)-hexadecenoyl, 18:1(9Z)/16:1(7Z)) + 4 NADPH + O2 → Reduced ferredoxin + 2 H2O + Monogalactosyldiacylglycerol (1-(9Z,12Z)-octadecadienoyl,2-(7Z)-hexadecenoyl, 18:2(9Z,12Z)/16:1(7Z)) + 4 NADP+  (chloroplast)
   Genes: (CRv4_Au5_s13_g4871_t1 and CRv4_Au5_s16_g6229_t1) or (CRv4_Au5_s13_g4871_t1 and CRv4_Au5_s17_g7064_t1) or (CRv4_Au5_s13_g4871_t1 and CRv4_Au5_s3_g10824_t1) or (CRv4_Au5_s13_g4871_t1 and CRv4_Au5_s6_g13523_t1) or (CRv4_Au5_s13_g4871_t1 and CRv4_Au5_s7_g14133_t1)

283. Omega-6 desaturase (18:2(9Z,12Z)/16:2(7Z,10Z)) (MGDG) (MGDGW6DS1829Z12Z1627Z10Z2)
   Oxidized ferredoxin + Monogalactosyldiacylglycerol (1-(9Z,12Z)-octadecadienoyl,2-(7Z)-hexadecenoyl, 18:2(9Z,12Z)/16:1(7Z)) + 4 NADPH + O2 → Reduced ferredoxin + 2 H2O + Monogalactosyldiacylglycerol (1-(9Z,12Z)-octadecadienoyl,2-(7Z,10Z)-hexadecadienoyl, 18:2(9Z,12Z)/16:2(7Z,10Z)) + 4 NADP+  (chloroplast)
   Genes: (CRv4_Au5_s13_g4871_t1 and CRv4_Au5_s16_g6229_t1) or (CRv4_Au5_s13_g4871_t1 and CRv4_Au5_s17_g7064_t1) or (CRv4_Au5_s13_g4871_t1 and CRv4_Au5_s3_g10824_t1) or (CRv4_Au5_s13_g4871_t1 and CRv4_Au5_s6_g13523_t1) or (CRv4_Au5_s13_g4871_t1 and CRv4_Au5_s7_g14133_t1)

284. Omega-6 desaturase (18:1(9Z)/16:2(7Z,10Z)) (DGDG) (DGDGW6DS1819Z1627Z10Z)
   Digalactosyldiacylglycerol (1-(9Z)-octadecenoyl,2-(7Z)-hexadecenoyl, 18:1(9Z)/16:1(7Z)) + Oxidized ferredoxin + 4 NADPH + O2 → Digalactosyldiacylglycerol (1-(9Z)-octadecenoyl,2-(7Z,10Z)-hexadecadienoyl, 18:1(9Z)/16:2(7Z,10Z)) + Reduced ferredoxin + 2 H2O + 4 NADP+  (chloroplast)
   Genes: (CRv4_Au5_s13_g4871_t1 and CRv4_Au5_s16_g6229_t1) or (CRv4_Au5_s13_g4871_t1 and CRv4_Au5_s17_g7064_t1) or (CRv4_Au5_s13_g4871_t1 and CRv4_Au5_s3_g10824_t1) or (CRv4_Au5_s13_g4871_t1 and CRv4_Au5_s6_g13523_t1) or (CRv4_Au5_s13_g4871_t1 and CRv4_Au5_s7_g14133_t1)

285. Digalatcosyldiacylglycerol 16-carbon delta4-desaturase (18:1(9Z)/16:3(4Z,7Z,10Z)) (DGDGD4DS1819Z1634Z7Z10Z)
   Digalactosyldiacylglycerol (1-(9Z)-octadecenoyl,2-(7Z,10Z)-hexadecadienoyl, 18:1(9Z)/16:2(7Z,10Z)) + Oxidized ferredoxin + 4 NADPH + O2 → Digalactosyldiacylglycerol (1-(9Z)-octadecenoyl,2-(4Z,7Z,10Z)-hexadecatrienoyl, 18:1(9Z)/16:3(4Z,7Z,10Z)) + Reduced ferredoxin + 2 H2O + 4 NADP+  (chloroplast)
   Genes: CRv4_Au5_s16_g6229_t1 or CRv4_Au5_s17_g7064_t1 or CRv4_Au5_s3_g10824_t1 or CRv4_Au5_s6_g13523_t1 or CRv4_Au5_s7_g14133_t1

286. Omega-6 desaturase (18:2(9Z,12Z)/16:3(4Z,7Z,10Z)) (DGDGW6DS1829Z12Z1634Z7Z10Z)
   Digalactosyldiacylglycerol (1-(9Z)-octadecenoyl,2-(4Z,7Z,10Z)-hexadecatrienoyl, 18:1(9Z)/16:3(4Z,7Z,10Z)) + Oxidized ferredoxin + 4 NADPH + O2 → Digalactosyldiacylglycerol (1-(9Z,12Z)-octadecadienoyl,2-(4Z,7Z,10Z)-hexadecatrienoyl, 18:2(9Z,12Z)/16:3(4Z,7Z,10Z)) + Reduced ferredoxin + 2 H2O + 4 NADP+  (chloroplast)
   Genes: (CRv4_Au5_s13_g4871_t1 and CRv4_Au5_s16_g6229_t1) or (CRv4_Au5_s13_g4871_t1 and CRv4_Au5_s17_g7064_t1) or (CRv4_Au5_s13_g4871_t1 and CRv4_Au5_s3_g10824_t1) or (CRv4_Au5_s13_g4871_t1 and CRv4_Au5_s6_g13523_t1) or (CRv4_Au5_s13_g4871_t1 and CRv4_Au5_s7_g14133_t1)

287. Digalactosyl-diacylglycerol galactohydrolase (18:2(9Z,12Z)/16:3(4Z,7Z,10Z)) (DGDGGH1829Z12Z1634Z7Z10Z)
   Digalactosyldiacylglycerol (1-(9Z,12Z)-octadecadienoyl,2-(4Z,7Z,10Z)-hexadecatrienoyl, 18:2(9Z,12Z)/16:3(4Z,7Z,10Z)) + H2O → D-Galactose + Monogalactosyldiacylglycerol (1-(9Z,12Z)-octadecadienoyl,2-(4Z,7Z,10Z)-hexadecatrienoyl, 18:2(9Z,12Z)/16:3(4Z,7Z,10Z))  (chloroplast)
   Genes: CRv4_Au5_s1_g1496_t1

288. Omega-3 desaturase (18:3(9Z,12Z,15Z)/16:3(4Z,7Z,10Z)) (DGDG) (DGDGW3DS1839Z12Z15Z1634Z7Z10Z)
   Digalactosyldiacylglycerol (1-(9Z,12Z)-octadecadienoyl,2-(4Z,7Z,10Z)-hexadecatrienoyl, 18:2(9Z,12Z)/16:3(4Z,7Z,10Z)) + Oxidized ferredoxin + 4 NADPH + O2 → Digalactosyldiacylglycerol (1-(9Z,12Z,15Z)-octadecatrienoyl,2-(4Z,7Z,10Z)-hexadecatrienoyl, 18:3(9Z,12Z,15Z)/16:3(4Z,7Z,10Z)) + Reduced ferredoxin + 2 H2O + 4 NADP+  (chloroplast)
   Genes: (CRv4_Au5_s1_g1737_t1 and CRv4_Au5_s16_g6229_t1) or (CRv4_Au5_s1_g1737_t1 and CRv4_Au5_s17_g7064_t1) or (CRv4_Au5_s1_g1737_t1 and CRv4_Au5_s3_g10824_t1) or (CRv4_Au5_s1_g1737_t1 and CRv4_Au5_s6_g13523_t1) or (CRv4_Au5_s1_g1737_t1 and CRv4_Au5_s7_g14133_t1)

289. Digalatcosyldiacylglycerol 16-carbon delta4-desaturase (18:3(9Z,12Z,15Z)/16:4(4Z,7Z,10Z,13Z)) (DGDGD4DS1839Z12Z15Z1644Z7Z10Z13Z)
   Digalactosyldiacylglycerol (1-(9Z,12Z,15Z)-octadecatrienoyl,2-(4Z,7Z,10Z)-hexadecatrienoyl, 18:3(9Z,12Z,15Z)/16:3(4Z,7Z,10Z)) + Oxidized ferredoxin + 4 NADPH + O2 → Digalactosyldiacylglycerol (1-(9Z,12Z,15Z)-octadecatrienoyl,2-(4Z,7Z,10Z,13Z)-hexadecatetraenoyl, 18:3(9Z,12Z,15Z)/16:4(4Z,7Z,10Z,13Z)) + Reduced ferredoxin + 2 H2O + 4 NADP+  (chloroplast)
   Genes: CRv4_Au5_s16_g6229_t1 or CRv4_Au5_s17_g7064_t1 or CRv4_Au5_s3_g10824_t1 or CRv4_Au5_s6_g13523_t1 or CRv4_Au5_s7_g14133_t1

290. Digalactosyl-diacylglycerol galactohydrolase (18:3(9Z,12Z,15Z)/16:4(4Z,7Z,10Z,13Z)) (DGDGGH1839Z12Z15Z1644Z7Z10Z13Z)
   Digalactosyldiacylglycerol (1-(9Z,12Z,15Z)-octadecatrienoyl,2-(4Z,7Z,10Z,13Z)-hexadecatetraenoyl, 18:3(9Z,12Z,15Z)/16:4(4Z,7Z,10Z,13Z)) + H2O → D-Galactose + Monogalactosyldiacylglycerol (1-(9Z,12Z,15Z)-octadecatrienoyl,2-(4Z,7Z,10Z,13Z)-hexadecatetraenoyl, 18:3(9Z,12Z,15Z)/16:4(4Z,7Z,10Z,13Z))  (chloroplast)
   Genes: CRv4_Au5_s1_g1496_t1

291. Digalactosyl-diacylglycerol galactohydrolase (18:3(9Z,12Z,15Z)/16:3(4Z,7Z,10Z)) (DGDGGH1839Z12Z15Z1634Z7Z10Z)
   Digalactosyldiacylglycerol (1-(9Z,12Z,15Z)-octadecatrienoyl,2-(4Z,7Z,10Z)-hexadecatrienoyl, 18:3(9Z,12Z,15Z)/16:3(4Z,7Z,10Z)) + H2O → D-Galactose + Monogalactosyldiacylglycerol (1-(9Z,12Z,15Z)-octadecatrienoyl,2-(4Z,7Z,10Z)-hexadecatrienoyl, 18:3(9Z,12Z,15Z)/16:3(4Z,7Z,10Z))  (chloroplast)
   Genes: CRv4_Au5_s1_g1496_t1

292. Digalactosyl-diacylglycerol galactohydrolase (18:1(9Z)/16:2(7Z,10Z)) (DGDGGH1819Z1627Z10Z)
   Digalactosyldiacylglycerol (1-(9Z)-octadecenoyl,2-(7Z,10Z)-hexadecadienoyl, 18:1(9Z)/16:2(7Z,10Z)) + H2O → D-Galactose + Monogalactosyldiacylglycerol (1-(9Z)-octadecenoyl,2-(7Z,10Z)-hexadecadienoyl, 18:1(9Z)/16:2(7Z,10Z))  (chloroplast)
   Genes: CRv4_Au5_s1_g1496_t1

293. Omega-3 desaturase (18:1(9Z)/16:3(7Z,10Z,13Z)) (DGDG) (DGDGW3DS1819Z1637Z10Z13Z)
   Digalactosyldiacylglycerol (1-(9Z)-octadecenoyl,2-(7Z,10Z)-hexadecadienoyl, 18:1(9Z)/16:2(7Z,10Z)) + Oxidized ferredoxin + 4 NADPH + O2 → Digalactosyldiacylglycerol (1-(9Z)-octadecenoyl,2-(7Z,10Z,13Z)-hexadecatrienoyl, 18:1(9Z)/16:3(7Z,10Z,13Z)) + Reduced ferredoxin + 2 H2O + 4 NADP+  (chloroplast)
   Genes: (CRv4_Au5_s1_g1737_t1 and CRv4_Au5_s16_g6229_t1) or (CRv4_Au5_s1_g1737_t1 and CRv4_Au5_s17_g7064_t1) or (CRv4_Au5_s1_g1737_t1 and CRv4_Au5_s3_g10824_t1) or (CRv4_Au5_s1_g1737_t1 and CRv4_Au5_s6_g13523_t1) or (CRv4_Au5_s1_g1737_t1 and CRv4_Au5_s7_g14133_t1)

294. Digalactosyl-diacylglycerol galactohydrolase (18:1(9Z)/16:3(7Z,10Z,13Z)) (DGDGGH1819Z1637Z10Z13Z)
   Digalactosyldiacylglycerol (1-(9Z)-octadecenoyl,2-(7Z,10Z,13Z)-hexadecatrienoyl, 18:1(9Z)/16:3(7Z,10Z,13Z)) + H2O → D-Galactose + Monogalactosyldiacylglycerol (1-(9Z)-octadecenoyl,2-(7Z,10Z,13Z)-hexadecatrienoyl, 18:1(9Z)/16:3(7Z,10Z,13Z))  (chloroplast)
   Genes: CRv4_Au5_s1_g1496_t1

295. Omega-6 desaturase (18:2(9Z,12Z)/16:3(7Z,10Z,13Z)) (DGDG) (DGDGW6DS1829Z12Z1637Z10Z13Z)
   Digalactosyldiacylglycerol (1-(9Z)-octadecenoyl,2-(7Z,10Z,13Z)-hexadecatrienoyl, 18:1(9Z)/16:3(7Z,10Z,13Z)) + Oxidized ferredoxin + 4 NADPH + O2 → Digalactosyldiacylglycerol (1-(9Z,12Z)-octadecadienoyl,2-(7Z,10Z,13Z)-hexadecatrienoyl, 18:2(9Z,12Z)/16:3(7Z,10Z,13Z)) + Reduced ferredoxin + 2 H2O + 4 NADP+  (chloroplast)
   Genes: (CRv4_Au5_s13_g4871_t1 and CRv4_Au5_s16_g6229_t1) or (CRv4_Au5_s13_g4871_t1 and CRv4_Au5_s17_g7064_t1) or (CRv4_Au5_s13_g4871_t1 and CRv4_Au5_s3_g10824_t1) or (CRv4_Au5_s13_g4871_t1 and CRv4_Au5_s6_g13523_t1) or (CRv4_Au5_s13_g4871_t1 and CRv4_Au5_s7_g14133_t1)

296. Digalactosyl-diacylglycerol galactohydrolase (18:2(9Z,12Z)/16:3(7Z,10Z,13Z)) (DGDGGH1829Z12Z1637Z10Z13Z)
   Digalactosyldiacylglycerol (1-(9Z,12Z)-octadecadienoyl,2-(7Z,10Z,13Z)-hexadecatrienoyl, 18:2(9Z,12Z)/16:3(7Z,10Z,13Z)) + H2O → D-Galactose + Monogalactosyldiacylglycerol (1-(9Z,12Z)-octadecadienoyl,2-(7Z,10Z,13Z)-hexadecatrienoyl, 18:2(9Z,12Z)/16:3(7Z,10Z,13Z))  (chloroplast)
   Genes: CRv4_Au5_s1_g1496_t1

297. Omega-3 desaturase (18:3(9Z,12Z,15Z)/16:3(7Z,10Z,13Z)) (DGDG) (DGDGW3DS1839Z12Z15Z1637Z10Z13Z1)
   Digalactosyldiacylglycerol (1-(9Z,12Z)-octadecadienoyl,2-(7Z,10Z,13Z)-hexadecatrienoyl, 18:2(9Z,12Z)/16:3(7Z,10Z,13Z)) + Oxidized ferredoxin + 4 NADPH + O2 → Digalactosyldiacylglycerol (1-(9Z,12Z,15Z)-octadecatrienoyl,2-(7Z,10Z,13Z)-hexadecatrienoyl, 18:3(9Z,12Z,15Z)/16:3(7Z,10Z,13Z)) + Reduced ferredoxin + 2 H2O + 4 NADP+  (chloroplast)
   Genes: (CRv4_Au5_s1_g1737_t1 and CRv4_Au5_s16_g6229_t1) or (CRv4_Au5_s1_g1737_t1 and CRv4_Au5_s17_g7064_t1) or (CRv4_Au5_s1_g1737_t1 and CRv4_Au5_s3_g10824_t1) or (CRv4_Au5_s1_g1737_t1 and CRv4_Au5_s6_g13523_t1) or (CRv4_Au5_s1_g1737_t1 and CRv4_Au5_s7_g14133_t1)

298. Digalactosyl-diacylglycerol galactohydrolase (18:3(9Z,12Z,15Z)/16:3(7Z,10Z,13Z)) (DGDGGH1839Z12Z15Z1637Z10Z13Z)
   Digalactosyldiacylglycerol (1-(9Z,12Z,15Z)-octadecatrienoyl,2-(7Z,10Z,13Z)-hexadecatrienoyl, 18:3(9Z,12Z,15Z)/16:3(7Z,10Z,13Z)) + H2O → D-Galactose + Monogalactosyldiacylglycerol (1-(9Z,12Z,15Z)-octadecatrienoyl,2-(7Z,10Z,13Z)-hexadecatrienoyl, 18:3(9Z,12Z,15Z)/16:3(7Z,10Z,13Z))  (chloroplast)
   Genes: CRv4_Au5_s1_g1496_t1

299. Omega-3 desaturase (18:3(9Z,12Z,15Z)/16:4(4Z,7Z,10Z,13Z)) (DGDG) (DGDGW3DS1839Z12Z15Z1644Z7Z10Z13Z)
   Digalactosyldiacylglycerol (1-(9Z,12Z,15Z)-octadecatrienoyl,2-(7Z,10Z,13Z)-hexadecatrienoyl, 18:3(9Z,12Z,15Z)/16:3(7Z,10Z,13Z)) + Oxidized ferredoxin + 4 NADPH + O2 → Digalactosyldiacylglycerol (1-(9Z,12Z,15Z)-octadecatrienoyl,2-(4Z,7Z,10Z,13Z)-hexadecatetraenoyl, 18:3(9Z,12Z,15Z)/16:4(4Z,7Z,10Z,13Z)) + Reduced ferredoxin + 2 H2O + 4 NADP+  (chloroplast)
   Genes: (CRv4_Au5_s1_g1737_t1 and CRv4_Au5_s16_g6229_t1) or (CRv4_Au5_s1_g1737_t1 and CRv4_Au5_s17_g7064_t1) or (CRv4_Au5_s1_g1737_t1 and CRv4_Au5_s3_g10824_t1) or (CRv4_Au5_s1_g1737_t1 and CRv4_Au5_s6_g13523_t1) or (CRv4_Au5_s1_g1737_t1 and CRv4_Au5_s7_g14133_t1)

300. Omega-6 desaturase (18:2(9Z,12Z)/16:2(7Z,10Z)) (DGDG) (DGDGW6DS1829Z12Z1627Z10Z1)
   Digalactosyldiacylglycerol (1-(9Z)-octadecenoyl,2-(7Z,10Z)-hexadecadienoyl, 18:1(9Z)/16:2(7Z,10Z)) + Oxidized ferredoxin + 4 NADPH + O2 → Digalactosyldiacylglycerol (1-(9Z,12Z)-octadecadienoyl,2-(7Z,10Z)-hexadecadienoyl, 18:2(9Z,12Z)/16:2(7Z,10Z)) + Reduced ferredoxin + 2 H2O + 4 NADP+  (chloroplast)
   Genes: (CRv4_Au5_s13_g4871_t1 and CRv4_Au5_s16_g6229_t1) or (CRv4_Au5_s13_g4871_t1 and CRv4_Au5_s17_g7064_t1) or (CRv4_Au5_s13_g4871_t1 and CRv4_Au5_s3_g10824_t1) or (CRv4_Au5_s13_g4871_t1 and CRv4_Au5_s6_g13523_t1) or (CRv4_Au5_s13_g4871_t1 and CRv4_Au5_s7_g14133_t1)

301. Digalatcosyldiacylglycerol 16-carbon delta4-desaturase (18:2(9Z,12Z)/16:3(4Z,7Z,10Z)) (DGDGD4DS1829Z12Z1634Z7Z10Z)
   Digalactosyldiacylglycerol (1-(9Z,12Z)-octadecadienoyl,2-(7Z,10Z)-hexadecadienoyl, 18:2(9Z,12Z)/16:2(7Z,10Z)) + Oxidized ferredoxin + 4 NADPH + O2 → Digalactosyldiacylglycerol (1-(9Z,12Z)-octadecadienoyl,2-(4Z,7Z,10Z)-hexadecatrienoyl, 18:2(9Z,12Z)/16:3(4Z,7Z,10Z)) + Reduced ferredoxin + 2 H2O + 4 NADP+  (chloroplast)
   Genes: CRv4_Au5_s16_g6229_t1 or CRv4_Au5_s17_g7064_t1 or CRv4_Au5_s3_g10824_t1 or CRv4_Au5_s6_g13523_t1 or CRv4_Au5_s7_g14133_t1

302. Digalactosyl-diacylglycerol galactohydrolase (18:2(9Z,12Z)/16:2(7Z,10)) (DGDGGH1829Z12Z1627Z10Z)
   Digalactosyldiacylglycerol (1-(9Z,12Z)-octadecadienoyl,2-(7Z,10Z)-hexadecadienoyl, 18:2(9Z,12Z)/16:2(7Z,10Z)) + H2O → D-Galactose + Monogalactosyldiacylglycerol (1-(9Z,12Z)-octadecadienoyl,2-(7Z,10Z)-hexadecadienoyl, 18:2(9Z,12Z)/16:2(7Z,10Z))  (chloroplast)
   Genes: CRv4_Au5_s1_g1496_t1

303. Omega-3 desaturase (18:2(9Z,12Z)/16:3(7Z,10Z,13Z)) (DGDG) (DGDGW3DS1829Z12Z1637Z10Z13Z)
   Digalactosyldiacylglycerol (1-(9Z,12Z)-octadecadienoyl,2-(7Z,10Z)-hexadecadienoyl, 18:2(9Z,12Z)/16:2(7Z,10Z)) + Oxidized ferredoxin + 4 NADPH + O2 → Digalactosyldiacylglycerol (1-(9Z,12Z)-octadecadienoyl,2-(7Z,10Z,13Z)-hexadecatrienoyl, 18:2(9Z,12Z)/16:3(7Z,10Z,13Z)) + Reduced ferredoxin + 2 H2O + 4 NADP+  (chloroplast)
   Genes: (CRv4_Au5_s1_g1737_t1 and CRv4_Au5_s16_g6229_t1) or (CRv4_Au5_s1_g1737_t1 and CRv4_Au5_s17_g7064_t1) or (CRv4_Au5_s1_g1737_t1 and CRv4_Au5_s3_g10824_t1) or (CRv4_Au5_s1_g1737_t1 and CRv4_Au5_s6_g13523_t1) or (CRv4_Au5_s1_g1737_t1 and CRv4_Au5_s7_g14133_t1)

304. Omega-3 desaturase (18:3(9Z,12Z,15Z)/16:2(7Z,10Z)) (DGDG) (DGDGW3DS1839Z12Z15Z1627Z10Z)
   Digalactosyldiacylglycerol (1-(9Z,12Z)-octadecadienoyl,2-(7Z,10Z)-hexadecadienoyl, 18:2(9Z,12Z)/16:2(7Z,10Z)) + Oxidized ferredoxin + 4 NADPH + O2 → Digalactosyldiacylglycerol (1-(9Z,12Z,15Z)-octadecatrienoyl,2-(7Z,10Z)-hexadecadienoyl, 18:3(9Z,12Z,15Z)/16:2(7Z,10Z)) + Reduced ferredoxin + 2 H2O + 4 NADP+  (chloroplast)
   Genes: (CRv4_Au5_s1_g1737_t1 and CRv4_Au5_s16_g6229_t1) or (CRv4_Au5_s1_g1737_t1 and CRv4_Au5_s17_g7064_t1) or (CRv4_Au5_s1_g1737_t1 and CRv4_Au5_s3_g10824_t1) or (CRv4_Au5_s1_g1737_t1 and CRv4_Au5_s6_g13523_t1) or (CRv4_Au5_s1_g1737_t1 and CRv4_Au5_s7_g14133_t1)

305. Digalatcosyldiacylglycerol 16-carbon delta4-desaturase (18:3(9Z,12Z,15Z)/16:3(4Z,7Z,10Z)) (DGDGD4DS1839Z12Z15Z1634Z7Z10Z)
   Digalactosyldiacylglycerol (1-(9Z,12Z,15Z)-octadecatrienoyl,2-(7Z,10Z)-hexadecadienoyl, 18:3(9Z,12Z,15Z)/16:2(7Z,10Z)) + Oxidized ferredoxin + 4 NADPH + O2 → Digalactosyldiacylglycerol (1-(9Z,12Z,15Z)-octadecatrienoyl,2-(4Z,7Z,10Z)-hexadecatrienoyl, 18:3(9Z,12Z,15Z)/16:3(4Z,7Z,10Z)) + Reduced ferredoxin + 2 H2O + 4 NADP+  (chloroplast)
   Genes: CRv4_Au5_s16_g6229_t1 or CRv4_Au5_s17_g7064_t1 or CRv4_Au5_s3_g10824_t1 or CRv4_Au5_s6_g13523_t1 or CRv4_Au5_s7_g14133_t1

306. Digalactosyl-diacylglycerol galactohydrolase (18:3(9Z,12Z,15Z)/16:2(7Z,10)) (DGDGGH1839Z12Z15Z1627Z10Z)
   Digalactosyldiacylglycerol (1-(9Z,12Z,15Z)-octadecatrienoyl,2-(7Z,10Z)-hexadecadienoyl, 18:3(9Z,12Z,15Z)/16:2(7Z,10Z)) + H2O → D-Galactose + Monogalactosyldiacylglycerol (1-(9Z,12Z,15Z)-octadecatrienoyl,2-(7Z,10Z)-hexadecadienoyl, 18:3(9Z,12Z,15Z)/16:2(7Z,10Z))  (chloroplast)
   Genes: CRv4_Au5_s1_g1496_t1

307. Omega-3 desaturase (18:3(9Z,12Z,15Z)/16:3(7Z,10Z,13Z)) (DGDG) (DGDGW3DS1839Z12Z15Z1637Z10Z13Z2)
   Digalactosyldiacylglycerol (1-(9Z,12Z,15Z)-octadecatrienoyl,2-(7Z,10Z)-hexadecadienoyl, 18:3(9Z,12Z,15Z)/16:2(7Z,10Z)) + Oxidized ferredoxin + 4 NADPH + O2 → Digalactosyldiacylglycerol (1-(9Z,12Z,15Z)-octadecatrienoyl,2-(7Z,10Z,13Z)-hexadecatrienoyl, 18:3(9Z,12Z,15Z)/16:3(7Z,10Z,13Z)) + Reduced ferredoxin + 2 H2O + 4 NADP+  (chloroplast)
   Genes: (CRv4_Au5_s1_g1737_t1 and CRv4_Au5_s16_g6229_t1) or (CRv4_Au5_s1_g1737_t1 and CRv4_Au5_s17_g7064_t1) or (CRv4_Au5_s1_g1737_t1 and CRv4_Au5_s3_g10824_t1) or (CRv4_Au5_s1_g1737_t1 and CRv4_Au5_s6_g13523_t1) or (CRv4_Au5_s1_g1737_t1 and CRv4_Au5_s7_g14133_t1)

308. Omega-6 desaturase (18:2(9Z,12Z)/16:1(7Z)) (DGDG) (DGDGW6DS1829Z12Z1617Z)
   Digalactosyldiacylglycerol (1-(9Z)-octadecenoyl,2-(7Z)-hexadecenoyl, 18:1(9Z)/16:1(7Z)) + Oxidized ferredoxin + 4 NADPH + O2 → Digalactosyldiacylglycerol (1-(9Z,12Z)-octadecadienoyl,2-(7Z)-hexadecenoyl, 18:2(9Z,12Z)/16:1(7Z)) + Reduced ferredoxin + 2 H2O + 4 NADP+  (chloroplast)
   Genes: (CRv4_Au5_s13_g4871_t1 and CRv4_Au5_s16_g6229_t1) or (CRv4_Au5_s13_g4871_t1 and CRv4_Au5_s17_g7064_t1) or (CRv4_Au5_s13_g4871_t1 and CRv4_Au5_s3_g10824_t1) or (CRv4_Au5_s13_g4871_t1 and CRv4_Au5_s6_g13523_t1) or (CRv4_Au5_s13_g4871_t1 and CRv4_Au5_s7_g14133_t1)

309. Digalactosyl-diacylglycerol galactohydrolase (18:2(9Z,12Z)/16:1(7Z)) (DGDGGH1829Z12Z1617Z)
   Digalactosyldiacylglycerol (1-(9Z,12Z)-octadecadienoyl,2-(7Z)-hexadecenoyl, 18:2(9Z,12Z)/16:1(7Z)) + H2O → D-Galactose + Monogalactosyldiacylglycerol (1-(9Z,12Z)-octadecadienoyl,2-(7Z)-hexadecenoyl, 18:2(9Z,12Z)/16:1(7Z))  (chloroplast)
   Genes: CRv4_Au5_s1_g1496_t1

310. Omega-6 desaturase (18:2(9Z,12Z)/16:2(7Z,10Z)) (DGDG) (DGDGW6DS1829Z12Z1627Z10Z2)
   Digalactosyldiacylglycerol (1-(9Z,12Z)-octadecadienoyl,2-(7Z)-hexadecenoyl, 18:2(9Z,12Z)/16:1(7Z)) + Oxidized ferredoxin + 4 NADPH + O2 → Digalactosyldiacylglycerol (1-(9Z,12Z)-octadecadienoyl,2-(7Z,10Z)-hexadecadienoyl, 18:2(9Z,12Z)/16:2(7Z,10Z)) + Reduced ferredoxin + 2 H2O + 4 NADP+  (chloroplast)
   Genes: (CRv4_Au5_s13_g4871_t1 and CRv4_Au5_s16_g6229_t1) or (CRv4_Au5_s13_g4871_t1 and CRv4_Au5_s17_g7064_t1) or (CRv4_Au5_s13_g4871_t1 and CRv4_Au5_s3_g10824_t1) or (CRv4_Au5_s13_g4871_t1 and CRv4_Au5_s6_g13523_t1) or (CRv4_Au5_s13_g4871_t1 and CRv4_Au5_s7_g14133_t1)

311. Digalactosyl-diacylglycerol galactohydrolase (18:1(9Z)/16:0) (DGDGGH1819Z160)
   Digalactosyldiacylglycerol (1-(9Z)-octadecenoyl,2-hexadecanoyl, 18:1(9Z)/16:0) + H2O → D-Galactose + Monogalactosyldiacylglycerol (1-(9Z)-octadecenoyl,2-hexadecanoyl, 18:1(9Z)/16:0)  (chloroplast)
   Genes: CRv4_Au5_s1_g1496_t1

312. Omega-6 desaturase (18:2(9Z,12Z)/16:0) (MGDG) (MGDGW6DS1829Z12Z160)
   Oxidized ferredoxin + Monogalactosyldiacylglycerol (1-(9Z)-octadecenoyl,2-hexadecanoyl, 18:1(9Z)/16:0) + 4 NADPH + O2 → Reduced ferredoxin + 2 H2O + Monogalactosyldiacylglycerol (1-(9Z,12Z)-octadecadienoyl,2-hexadecanoyl, 18:2(9Z,12Z)/16:0) + 4 NADP+  (chloroplast)
   Genes: (CRv4_Au5_s13_g4871_t1 and CRv4_Au5_s16_g6229_t1) or (CRv4_Au5_s13_g4871_t1 and CRv4_Au5_s17_g7064_t1) or (CRv4_Au5_s13_g4871_t1 and CRv4_Au5_s3_g10824_t1) or (CRv4_Au5_s13_g4871_t1 and CRv4_Au5_s6_g13523_t1) or (CRv4_Au5_s13_g4871_t1 and CRv4_Au5_s7_g14133_t1)

313. Omega-3 desaturase (18:3(9Z,12Z,15Z)/16:0) (MGDG) (MGDGW3DS1839Z12Z15Z160)
   Oxidized ferredoxin + Monogalactosyldiacylglycerol (1-(9Z,12Z)-octadecadienoyl,2-hexadecanoyl, 18:2(9Z,12Z)/16:0) + 4 NADPH + O2 → Reduced ferredoxin + 2 H2O + Monogalactosyldiacylglycerol (1-(9Z,12Z,15Z)-octadecatrienoyl,2-hexadecanoyl, 18:3(9Z,12Z,15Z)/16:0) + 4 NADP+  (chloroplast)
   Genes: (CRv4_Au5_s1_g1737_t1 and CRv4_Au5_s16_g6229_t1) or (CRv4_Au5_s1_g1737_t1 and CRv4_Au5_s17_g7064_t1) or (CRv4_Au5_s1_g1737_t1 and CRv4_Au5_s3_g10824_t1) or (CRv4_Au5_s1_g1737_t1 and CRv4_Au5_s6_g13523_t1) or (CRv4_Au5_s1_g1737_t1 and CRv4_Au5_s7_g14133_t1)

314. Monogalatcosyldiacylglycerol palmitate delta7-desaturase (18:2(9Z,12Z)/16:1(7Z)) (MGDGD7DS1829Z12Z1617Z)
   Oxidized ferredoxin + Monogalactosyldiacylglycerol (1-(9Z,12Z)-octadecadienoyl,2-hexadecanoyl, 18:2(9Z,12Z)/16:0) + 4 NADPH + O2 → Reduced ferredoxin + 2 H2O + Monogalactosyldiacylglycerol (1-(9Z,12Z)-octadecadienoyl,2-(7Z)-hexadecenoyl, 18:2(9Z,12Z)/16:1(7Z)) + 4 NADP+  (chloroplast)
   Genes: (CRv4_Au5_s13_g4871_t1 and CRv4_Au5_s16_g6229_t1) or (CRv4_Au5_s13_g4871_t1 and CRv4_Au5_s17_g7064_t1) or (CRv4_Au5_s13_g4871_t1 and CRv4_Au5_s3_g10824_t1) or (CRv4_Au5_s13_g4871_t1 and CRv4_Au5_s6_g13523_t1) or (CRv4_Au5_s13_g4871_t1 and CRv4_Au5_s7_g14133_t1) or (CRv4_Au5_s9_g15418_t1 and CRv4_Au5_s16_g6229_t1) or (CRv4_Au5_s9_g15418_t1 and CRv4_Au5_s17_g7064_t1) or (CRv4_Au5_s9_g15418_t1 and CRv4_Au5_s3_g10824_t1) or (CRv4_Au5_s9_g15418_t1 and CRv4_Au5_s6_g13523_t1) or (CRv4_Au5_s9_g15418_t1 and CRv4_Au5_s7_g14133_t1)

315. Monogalatcosyldiacylglycerol palmitate delta7-desaturase (18:1(9Z)/16:1(7Z)) (MGDGD7DS1819Z1617Z)
   Oxidized ferredoxin + Monogalactosyldiacylglycerol (1-(9Z)-octadecenoyl,2-hexadecanoyl, 18:1(9Z)/16:0) + 4 NADPH + O2 → Reduced ferredoxin + 2 H2O + Monogalactosyldiacylglycerol (1-(9Z)-octadecenoyl,2-(7Z)-hexadecenoyl, 18:1(9Z)/16:1(7Z)) + 4 NADP+  (chloroplast)
   Genes: (CRv4_Au5_s13_g4871_t1 and CRv4_Au5_s16_g6229_t1) or (CRv4_Au5_s13_g4871_t1 and CRv4_Au5_s17_g7064_t1) or (CRv4_Au5_s13_g4871_t1 and CRv4_Au5_s3_g10824_t1) or (CRv4_Au5_s13_g4871_t1 and CRv4_Au5_s6_g13523_t1) or (CRv4_Au5_s13_g4871_t1 and CRv4_Au5_s7_g14133_t1) or (CRv4_Au5_s9_g15418_t1 and CRv4_Au5_s16_g6229_t1) or (CRv4_Au5_s9_g15418_t1 and CRv4_Au5_s17_g7064_t1) or (CRv4_Au5_s9_g15418_t1 and CRv4_Au5_s3_g10824_t1) or (CRv4_Au5_s9_g15418_t1 and CRv4_Au5_s6_g13523_t1) or (CRv4_Au5_s9_g15418_t1 and CRv4_Au5_s7_g14133_t1)

316. Omega-6 desaturase (18:2(9Z,12Z)/16:0) (DGDG) (DGDGW6DS1829Z12Z160)
   Digalactosyldiacylglycerol (1-(9Z)-octadecenoyl,2-hexadecanoyl, 18:1(9Z)/16:0) + Oxidized ferredoxin + 4 NADPH + O2 → Digalactosyldiacylglycerol (1-(9Z,12Z)-octadecadienoyl,2-hexadecanoyl, 18:2(9Z,12Z)/16:0) + Reduced ferredoxin + 2 H2O + 4 NADP+  (chloroplast)
   Genes: (CRv4_Au5_s13_g4871_t1 and CRv4_Au5_s16_g6229_t1) or (CRv4_Au5_s13_g4871_t1 and CRv4_Au5_s17_g7064_t1) or (CRv4_Au5_s13_g4871_t1 and CRv4_Au5_s3_g10824_t1) or (CRv4_Au5_s13_g4871_t1 and CRv4_Au5_s6_g13523_t1) or (CRv4_Au5_s13_g4871_t1 and CRv4_Au5_s7_g14133_t1)

317. Digalatcosyldiacylglycerol palmitate delta7-desaturase (18:2(9Z,12Z)/16:1(7Z)) (DGDGD7DS1829Z12Z1617Z)
   Digalactosyldiacylglycerol (1-(9Z,12Z)-octadecadienoyl,2-hexadecanoyl, 18:2(9Z,12Z)/16:0) + Oxidized ferredoxin + 4 NADPH + O2 → Digalactosyldiacylglycerol (1-(9Z,12Z)-octadecadienoyl,2-(7Z)-hexadecenoyl, 18:2(9Z,12Z)/16:1(7Z)) + Reduced ferredoxin + 2 H2O + 4 NADP+  (chloroplast)
   Genes: (CRv4_Au5_s13_g4871_t1 and CRv4_Au5_s16_g6229_t1) or (CRv4_Au5_s13_g4871_t1 and CRv4_Au5_s17_g7064_t1) or (CRv4_Au5_s13_g4871_t1 and CRv4_Au5_s3_g10824_t1) or (CRv4_Au5_s13_g4871_t1 and CRv4_Au5_s6_g13523_t1) or (CRv4_Au5_s13_g4871_t1 and CRv4_Au5_s7_g14133_t1) or (CRv4_Au5_s9_g15418_t1 and CRv4_Au5_s16_g6229_t1) or (CRv4_Au5_s9_g15418_t1 and CRv4_Au5_s17_g7064_t1) or (CRv4_Au5_s9_g15418_t1 and CRv4_Au5_s3_g10824_t1) or (CRv4_Au5_s9_g15418_t1 and CRv4_Au5_s6_g13523_t1) or (CRv4_Au5_s9_g15418_t1 and CRv4_Au5_s7_g14133_t1)

318. Digalactosyl-diacylglycerol galactohydrolase (18:2(9Z,12Z)/16:0) (DGDGGH1829Z12Z160)
   Digalactosyldiacylglycerol (1-(9Z,12Z)-octadecadienoyl,2-hexadecanoyl, 18:2(9Z,12Z)/16:0) + H2O → D-Galactose + Monogalactosyldiacylglycerol (1-(9Z,12Z)-octadecadienoyl,2-hexadecanoyl, 18:2(9Z,12Z)/16:0)  (chloroplast)
   Genes: CRv4_Au5_s1_g1496_t1

319. Omega-3 desaturase (18:3(9Z,12Z,15Z)/16:0) (DGDG) (DGDGW3DS1839Z12Z15Z160)
   Digalactosyldiacylglycerol (1-(9Z,12Z)-octadecadienoyl,2-hexadecanoyl, 18:2(9Z,12Z)/16:0) + Oxidized ferredoxin + 4 NADPH + O2 → Digalactosyldiacylglycerol (1-(9Z,12Z,15Z)-octadecatrienoyl,2-hexadecanoyl, 18:3(9Z,12Z,15Z)/16:0) + Reduced ferredoxin + 2 H2O + 4 NADP+  (chloroplast)
   Genes: (CRv4_Au5_s1_g1737_t1 and CRv4_Au5_s16_g6229_t1) or (CRv4_Au5_s1_g1737_t1 and CRv4_Au5_s17_g7064_t1) or (CRv4_Au5_s1_g1737_t1 and CRv4_Au5_s3_g10824_t1) or (CRv4_Au5_s1_g1737_t1 and CRv4_Au5_s6_g13523_t1) or (CRv4_Au5_s1_g1737_t1 and CRv4_Au5_s7_g14133_t1)

320. Digalactosyl-diacylglycerol galactohydrolase (18:3(9Z,12Z,15Z)/16:0) (DGDGGH1839Z12Z15Z160)
   Digalactosyldiacylglycerol (1-(9Z,12Z,15Z)-octadecatrienoyl,2-hexadecanoyl, 18:3(9Z,12Z,15Z)/16:0) + H2O → D-Galactose + Monogalactosyldiacylglycerol (1-(9Z,12Z,15Z)-octadecatrienoyl,2-hexadecanoyl, 18:3(9Z,12Z,15Z)/16:0)  (chloroplast)
   Genes: CRv4_Au5_s1_g1496_t1

321. Sulfolipid synthase (18:1(9Z)/16:0) (SQDGS1819Z160)
   1,2-Diacyl-sn-glycerol (1-(9Z)-octadecenoyl,2-hexadecanoyl, 18:1(9Z)/16:0) + UDP-6-sulfoquinovose → H+ + Sulfoquinovosyldiacylglycerol (1-(9Z)-octadecenoyl,2-hexadecanoyl, 18:1(9Z)/16:0) + UDP  (chloroplast)
   Genes: CRv4_Au5_s1_g1736_t1

322. Omega-6 desaturase (18:2(9Z,12Z)/16:0) (SQDG) (SQDGW6DS1829Z12Z160)
   Oxidized ferredoxin + 4 NADPH + O2 + Sulfoquinovosyldiacylglycerol (1-(9Z)-octadecenoyl,2-hexadecanoyl, 18:1(9Z)/16:0) → Reduced ferredoxin + 2 H2O + 4 NADP+ + Sulfoquinovosyldiacylglycerol (1-(9Z,12Z)-octadecadienoyl,2-hexadecanoyl, 18:2(9Z,12Z)/16:0)  (chloroplast)
   Genes: (CRv4_Au5_s13_g4871_t1 and CRv4_Au5_s16_g6229_t1) or (CRv4_Au5_s13_g4871_t1 and CRv4_Au5_s17_g7064_t1) or (CRv4_Au5_s13_g4871_t1 and CRv4_Au5_s3_g10824_t1) or (CRv4_Au5_s13_g4871_t1 and CRv4_Au5_s6_g13523_t1) or (CRv4_Au5_s13_g4871_t1 and CRv4_Au5_s7_g14133_t1)

323. Omega-3 desaturase (18:3(9Z,12Z,15Z)/16:0) (SQDG) (SQDGW3DS1839Z12Z15Z160)
   Oxidized ferredoxin + 4 NADPH + O2 + Sulfoquinovosyldiacylglycerol (1-(9Z,12Z)-octadecadienoyl,2-hexadecanoyl, 18:2(9Z,12Z)/16:0) → Reduced ferredoxin + 2 H2O + 4 NADP+ + Sulfoquinovosyldiacylglycerol (1-(9Z,12Z,15Z)-octadecatrienoyl,2-hexadecanoyl, 18:3(9Z,12Z,15Z)/16:0)  (chloroplast)
   Genes: (CRv4_Au5_s1_g1737_t1 and CRv4_Au5_s16_g6229_t1) or (CRv4_Au5_s1_g1737_t1 and CRv4_Au5_s17_g7064_t1) or (CRv4_Au5_s1_g1737_t1 and CRv4_Au5_s3_g10824_t1) or (CRv4_Au5_s1_g1737_t1 and CRv4_Au5_s6_g13523_t1) or (CRv4_Au5_s1_g1737_t1 and CRv4_Au5_s7_g14133_t1)

324. 1-octadec-9-enoyl-sn-glycerol 3-phosphateO-acyltransferase ((9Z)-C16:1) (ACP substrate) (AGPAT1819Z1619Zh)
   1-octadec-9-enoyl-sn-glycerol 3-phosphate + Cis-hexadec-9-enoyl-[acyl-carrier protein] (n-C16:1) → Acyl carrier protein + 1-(9Z)-octadecenoyl,2-(9Z)-hexadecenoyl-sn-glycerol 3-phosphate  (chloroplast)
   Genes: CRv4_Au5_s13_g4608_t1 and CRv4_Au5_s2_g9504_t1

325. Phosphatidate phosphatase (18:1(9Z)/16:1(9Z)) (PAPA1819Z1619Zh)
   H2O + 1-(9Z)-octadecenoyl,2-(9Z)-hexadecenoyl-sn-glycerol 3-phosphate → 1,2-Diacyl-sn-glycerol (1-(9Z)-octadecenoyl,2-(9Z)-hexadecenoyl, 18:1(9Z)/16:1(9Z)) + Phosphate  (chloroplast)
   Genes: CRv4_Au5_s5_g11963_t1 or CRv4_Au5_s5_g12146_t1

326. Diacylglycerol kinase (18:1(9Z)/16:1(9Z)) (DAGK1819Z1619Zh)
   1,2-Diacyl-sn-glycerol (1-(9Z)-octadecenoyl,2-(9Z)-hexadecenoyl, 18:1(9Z)/16:1(9Z)) + ATP → ADP + H+ + 1-(9Z)-octadecenoyl,2-(9Z)-hexadecenoyl-sn-glycerol 3-phosphate  (chloroplast)
   Genes: CRv4_Au5_s7_g13684_t1

327. Monogalactosyldiacylglycerol synthase (18:1(9Z)/16:1(9Z)) (MGDGS1819Z1619Z)
   1,2-Diacyl-sn-glycerol (1-(9Z)-octadecenoyl,2-(9Z)-hexadecenoyl, 18:1(9Z)/16:1(9Z)) + UDPgalactose → H+ + Monogalactosyldiacylglycerol (1-(9Z)-octadecenoyl,2-(9Z)-hexadecenoyl, 18:1(9Z)/16:1(9Z)) + UDP  (chloroplast)
   Genes: CRv4_Au5_s13_g4766_t1

328. Digalactosyldiacylglycerol synthase (18:1(9Z)/16:1(9Z)) (DGDGS1819Z1619Z)
   Monogalactosyldiacylglycerol (1-(9Z)-octadecenoyl,2-(9Z)-hexadecenoyl, 18:1(9Z)/16:1(9Z)) + UDPgalactose → Digalactosyldiacylglycerol (1-(9Z)-octadecenoyl,2-(9Z)-hexadecenoyl, 18:1(9Z)/16:1(9Z)) + H+ + UDP  (chloroplast)
   Genes: CRv4_Au5_s13_g4734_t1

329. Digalactosyl-diacylglycerol galactohydrolase (18:1(9Z)/16:1(9Z)) (DGDGGH1819Z1619Z)
   Digalactosyldiacylglycerol (1-(9Z)-octadecenoyl,2-(9Z)-hexadecenoyl, 18:1(9Z)/16:1(9Z)) + H2O → D-Galactose + Monogalactosyldiacylglycerol (1-(9Z)-octadecenoyl,2-(9Z)-hexadecenoyl, 18:1(9Z)/16:1(9Z))  (chloroplast)
   Genes: CRv4_Au5_s1_g1496_t1

330. Omega-6 desaturase (18:2(9Z,12Z)/16:1(9Z)) (MGDG) (MGDGW6DS1829Z12Z1619Z)
   Oxidized ferredoxin + Monogalactosyldiacylglycerol (1-(9Z)-octadecenoyl,2-(9Z)-hexadecenoyl, 18:1(9Z)/16:1(9Z)) + 4 NADPH + O2 → Reduced ferredoxin + 2 H2O + Monogalactosyldiacylglycerol (1-(9Z,12Z)-octadecadienoyl,2-(9Z)-hexadecenoyl, 18:2(9Z,12Z)/16:1(9Z)) + 4 NADP+  (chloroplast)
   Genes: (CRv4_Au5_s13_g4871_t1 and CRv4_Au5_s16_g6229_t1) or (CRv4_Au5_s13_g4871_t1 and CRv4_Au5_s17_g7064_t1) or (CRv4_Au5_s13_g4871_t1 and CRv4_Au5_s3_g10824_t1) or (CRv4_Au5_s13_g4871_t1 and CRv4_Au5_s6_g13523_t1) or (CRv4_Au5_s13_g4871_t1 and CRv4_Au5_s7_g14133_t1)

331. Omega-6 desaturase (18:2(9Z,12Z)/16:1(9Z)) (DGDG) (DGDGW6DS1829Z12Z1619Z)
   Digalactosyldiacylglycerol (1-(9Z)-octadecenoyl,2-(9Z)-hexadecenoyl, 18:1(9Z)/16:1(9Z)) + Oxidized ferredoxin + 4 NADPH + O2 → Digalactosyldiacylglycerol (1-(9Z,12Z)-octadecadienoyl,2-(9Z)-hexadecenoyl, 18:2(9Z,12Z)/16:1(9Z)) + Reduced ferredoxin + 2 H2O + 4 NADP+  (chloroplast)
   Genes: (CRv4_Au5_s13_g4871_t1 and CRv4_Au5_s16_g6229_t1) or (CRv4_Au5_s13_g4871_t1 and CRv4_Au5_s17_g7064_t1) or (CRv4_Au5_s13_g4871_t1 and CRv4_Au5_s3_g10824_t1) or (CRv4_Au5_s13_g4871_t1 and CRv4_Au5_s6_g13523_t1) or (CRv4_Au5_s13_g4871_t1 and CRv4_Au5_s7_g14133_t1)

332. Digalactosyl-diacylglycerol galactohydrolase (18:2(9Z,12Z)/16:1(9Z)) (DGDGGH1829Z12Z1619Z)
   Digalactosyldiacylglycerol (1-(9Z,12Z)-octadecadienoyl,2-(9Z)-hexadecenoyl, 18:2(9Z,12Z)/16:1(9Z)) + H2O → D-Galactose + Monogalactosyldiacylglycerol (1-(9Z,12Z)-octadecadienoyl,2-(9Z)-hexadecenoyl, 18:2(9Z,12Z)/16:1(9Z))  (chloroplast)
   Genes: CRv4_Au5_s1_g1496_t1

333. 1-octadec-9-enoyl-sn-glycerol 3-phosphateO-acyltransferase ((11Z)-C18:1) (ACP substrate) (AGPAT1819Z18111Zh)
   1-octadec-9-enoyl-sn-glycerol 3-phosphate + Cis-octadec-11-enoyl-[acyl-carrier protein] (n-C18:1) → Acyl carrier protein + 1-(9Z)-octadecenoyl,2-(11Z)-octadecenoyl-sn-glycerol 3-phosphate  (chloroplast)
   Genes: CRv4_Au5_s13_g4608_t1 and CRv4_Au5_s2_g9504_t1

334. Phosphatidate phosphatase (18:1(9Z)/18:1(11Z)), chloroplast (PAPA1819Z18111Zh)
   H2O + 1-(9Z)-octadecenoyl,2-(11Z)-octadecenoyl-sn-glycerol 3-phosphate → 1,2-Diacyl-sn-glycerol (1-(9Z)-octadecenoyl,2-(11Z)-octadecenoyl, 18:1(9Z)/18:1(11Z)) + Phosphate  (chloroplast)
   Genes: CRv4_Au5_s5_g11963_t1 or CRv4_Au5_s5_g12146_t1

335. Diacylglycerol kinase (18:1(9Z)/18:1(11Z)), chloroplast (DAGK1819Z18111Zh)
   1,2-Diacyl-sn-glycerol (1-(9Z)-octadecenoyl,2-(11Z)-octadecenoyl, 18:1(9Z)/18:1(11Z)) + ATP → ADP + H+ + 1-(9Z)-octadecenoyl,2-(11Z)-octadecenoyl-sn-glycerol 3-phosphate  (chloroplast)
   Genes: CRv4_Au5_s7_g13684_t1

336. 1-octadec-9-enoyl-sn-glycerol 3-phosphateO-acyltransferase ((9Z)-C18:1) (ACP substrate) (AGPAT1819Z1819Zh)
   1-octadec-9-enoyl-sn-glycerol 3-phosphate + Cis-octadec-9-enoyl-[acyl-carrier protein] ((9Z)-n-C18:1) → Acyl carrier protein + 1,2-di-(9Z)-octadecenoyl-sn-glycerol 3-phosphate  (chloroplast)
   Genes: CRv4_Au5_s13_g4608_t1 and CRv4_Au5_s2_g9504_t1

337. Phosphatidate phosphatase (18:1(9Z)/18:1(9Z)), chloroplast (PAPA1819Z1819Zh)
   H2O + 1,2-di-(9Z)-octadecenoyl-sn-glycerol 3-phosphate → 1,2-Diacyl-sn-glycerol (1,2-di-(9Z)-octadecenoyl, 18:1(9Z)/18:1(9Z)) + Phosphate  (chloroplast)
   Genes: CRv4_Au5_s5_g11963_t1 or CRv4_Au5_s5_g12146_t1

338. Diacylglycerol kinase (18:1(9Z)/18:1(9Z)), chloroplast (DAGK1819Z1819Zh)
   1,2-Diacyl-sn-glycerol (1,2-di-(9Z)-octadecenoyl, 18:1(9Z)/18:1(9Z)) + ATP → ADP + H+ + 1,2-di-(9Z)-octadecenoyl-sn-glycerol 3-phosphate  (chloroplast)
   Genes: CRv4_Au5_s7_g13684_t1

339. Glycerol-3-phosphate acyltransferase ((11Z)-C18:1) (G3PAT181h), EC 2.3.1.15
   Glycerol 3-phosphate + Cis-octadec-11-enoyl-[acyl-carrier protein] (n-C18:1) → 1-octadec-11-enoyl-sn-glycerol 3-phosphate + Acyl carrier protein  (chloroplast)
   Genes: CRv4_Au5_s13_g4608_t1 and CRv4_Au5_s2_g9657_t1

340. 1-octadec-11-enoyl-sn-glycerol 3-phosphate O-acyltransferase (n-C16:0) (ACP substrate) (AGPAT18111Z160h)
   1-octadec-11-enoyl-sn-glycerol 3-phosphate + Palmitoyl-ACP (n-C16:0ACP) → Acyl carrier protein + 1-(11Z)-octadecenoyl,2-hexadecanoyl-sn-glycerol 3-phosphate  (chloroplast)
   Genes: CRv4_Au5_s13_g4608_t1 and CRv4_Au5_s2_g9504_t1

341. Phosphatidate phosphatase (18:1(11Z)/16:0) (PAPA18111Z160h)
   H2O + 1-(11Z)-octadecenoyl,2-hexadecanoyl-sn-glycerol 3-phosphate → 1,2-Diacyl-sn-glycerol (1-(11Z)-octadecenoyl,2-hexadecanoyl, 18:1(11Z)/16:0) + Phosphate  (chloroplast)
   Genes: CRv4_Au5_s5_g11963_t1 or CRv4_Au5_s5_g12146_t1

342. Diacylglycerol kinase (18:1(11Z)/16:0) (DAGK18111Z160h)
   1,2-Diacyl-sn-glycerol (1-(11Z)-octadecenoyl,2-hexadecanoyl, 18:1(11Z)/16:0) + ATP → ADP + H+ + 1-(11Z)-octadecenoyl,2-hexadecanoyl-sn-glycerol 3-phosphate  (chloroplast)
   Genes: CRv4_Au5_s7_g13684_t1

343. Sulfolipid synthase (18:1(11Z)/16:0) (SQDGS18111Z160)
   1,2-Diacyl-sn-glycerol (1-(11Z)-octadecenoyl,2-hexadecanoyl, 18:1(11Z)/16:0) + UDP-6-sulfoquinovose → H+ + Sulfoquinovosyldiacylglycerol (1-(11Z)-octadecenoyl,2-hexadecanoyl, 18:1(11Z)/16:0) + UDP  (chloroplast)
   Genes: CRv4_Au5_s1_g1736_t1

344. 1-octadec-11-enoyl-sn-glycerol 3-phosphate O-acyltransferase ((9Z)-C18:1) (ACP substrate) (AGPAT18111Z1819Zh)
   1-octadec-11-enoyl-sn-glycerol 3-phosphate + Cis-octadec-9-enoyl-[acyl-carrier protein] ((9Z)-n-C18:1) → Acyl carrier protein + 1-(11Z)-octadecenoyl,2-(9Z)-octadecenoyl-sn-glycerol 3-phosphate  (chloroplast)
   Genes: CRv4_Au5_s13_g4608_t1 and CRv4_Au5_s2_g9504_t1

345. Phosphatidate phosphatase (18:1(11Z)/18:1(9Z)), chloroplast (PAPA18111Z1819Zh)
   H2O + 1-(11Z)-octadecenoyl,2-(9Z)-octadecenoyl-sn-glycerol 3-phosphate → 1,2-Diacyl-sn-glycerol (1-(11Z)-octadecenoyl,2-(9Z)-octadecenoyl, 18:1(11Z)/18:1(9Z)) + Phosphate  (chloroplast)
   Genes: CRv4_Au5_s5_g11963_t1 or CRv4_Au5_s5_g12146_t1

346. Diacylglycerol kinase (18:1(11Z)/18:1(9Z)), chloroplast (DAGK18111Z1819Zh)
   1,2-Diacyl-sn-glycerol (1-(11Z)-octadecenoyl,2-(9Z)-octadecenoyl, 18:1(11Z)/18:1(9Z)) + ATP → ADP + H+ + 1-(11Z)-octadecenoyl,2-(9Z)-octadecenoyl-sn-glycerol 3-phosphate  (chloroplast)
   Genes: CRv4_Au5_s7_g13684_t1

347. D-Glyceraldehyde dehydrogenase (GLYALDDr), EC 1.2.1.3
   D-Glyceraldehyde + H2O + NAD+ ⇌ (R)-Glycerate + 2 H+ + NADH  (cytosol)
   Genes: CRv4_Au5_s12_g3076_t1

348. UDP-sulfoquinovose synthase (UDPSQS), EC 3.13.1.1
   Sulfite + UDPglucose → H2O + UDP-6-sulfoquinovose  (chloroplast)
   Genes: CRv4_Au5_s16_g6190_t1